NKG2C: pathway-derived functional interactions
Reactome functional interaction network. Organism: Homo sapiens.

- NKG2C acts on [activation] PTPN11.
- NKG2C is functionally linked, without direction, to [same complex, shared input] B2M, HLA-A.
- NKG2C is functionally linked, without direction, to [same complex] KLRC1, KLRC3, KLRC4, KLRD1.